# TPP regulon

Organism: Shewanella sp MR-7
Source: RegPrecise 3
Regulator type: RNA regulatory element
Size: 10 genes in 2 operons
Method: comparative genomics reconstruction; positions are relative to the first gene's start codon

Regulated operons:
Operon omp_thi-ykoF-pnuT-thiK
  Element: TAGCGCCGCCAAGGG... at -165 (score 67.3)
  omp_thi (Shewmr7_2380): predicted thiamin-specific outer membrane transporter, TonB-dependent
  ykoF (Shewmr7_2379): Thiamin/hydroxymethyl pyrimidine-binding YkoF, putative
  pnuT (Shewmr7_2378): Predicted thiamin transporter PnuT
  thiK (Shewmr7_2377): predicted thiamine kinase, aminoglycoside phosphotransferase family
Operon thiC-thiDE-thiF-thiS-thiG-thiH
  Element: GCCCATCTTGTCGGA... at -258 (score 72.6)
  thiC (Shewmr7_2097): Phosphomethylpyrimidine synthase
  thiDE (Shewmr7_2096): Phosphomethylpyrimidine kinase (EC 2.7.4.7) / Thiamin-phosphate pyrophosphorylase (EC 2.5.1.3)
  thiF (Shewmr7_2095): Sulfur carrier protein adenylyltransferase ThiF
  thiS (Shewmr7_2094): Sulfur carrier protein ThiS
  thiG (Shewmr7_2093): Thiazole synthase
  thiH (Shewmr7_2092): 2-iminoacetate synthase (EC 1.3.99.n2)

Biological process: Thiamine biosynthesis
Effector: Thiamine pyrophosphate
Regulator family: RF00059
Regulog: TPP - Shewanellaceae
